Organism: Mus musculus

Ligands in cell-cell communication lists:
- Fn1 (Fibronectin): listed by Baccin 2020, Cain 2020, LIANA mouse consensus, OmniPath ligrecextra, Skelly 2018; ecm ligand; curators' verdict: correct; PMID 9361795, 10470109
- Lama1 (Laminin subunit alpha-1): listed by Baccin 2020, Cain 2020, LIANA mouse consensus, OmniPath ligrecextra, Skelly 2018; ecm ligand; curators' verdict: not expressed; PMID 10470109
- Tnc (Tenascin): listed by Cain 2020, OmniPath ligrecextra, Skelly 2018

Receptor: Nt5e
Protein name: 5'-nucleotidase